An enzyme

[Reaction]
* butanoyl-CoA + acetoacetate = butanoate + acetoacetyl-CoA

[Reactions in KEGG]
* Butanoyl-CoA + Acetoacetate <=> Butanoic acid + Acetoacetyl-CoA (R01365)

[Substrates]
* butanoyl-CoA; acetoacetate

[Products]
* butanoate; acetoacetyl-CoA

[Pathways]
* Lysine degradation (map00310)
* Metabolic pathways (map01100)

This enzyme is butyrate---acetoacetate CoA-transferase.
EC 2.8.3.9
Class: Transferases > Transferring sulfur-containing groups > CoA-transferases
Systematic name: butanoyl-CoA:acetoacetate CoA-transferase
Also called: butyryl coenzyme A-acetoacetate coenzyme A-transferase; butyryl-CoA-acetoacetate CoA-transferase

[Comment]
* Butanoate, acetoacetate and their CoA thioesters are the preferred substrates, but the enzyme also acts, more slowly, on the derivatives of a number of C2 to C6 monocarboxylic acids.

[Orthologs]
* acetate CoA/acetoacetate CoA-transferase beta subunit (atoA, K01035): E. coli atoA
* butyrate-acetoacetate CoA-transferase (K01036)
* acetate CoA/acetoacetate CoA-transferase alpha subunit (atoD, K01034): E. coli atoD

[History]
* EC 2.8.3.9 created 1984

[References]
* Barker HA et al. Butyryl-CoA:acetoacetate CoA-transferase from a lysine-fermenting Clostridium. J Biol Chem 253:1219-25 (1978) PMID:624727
